# lpxK, lipid A 4'kinase (Escherichia coli K-12)

Lipid-related gene in the LIPID MAPS Proteome Database (LMP007648). Gene ID 945526. UniProt P27300.

Synonyms: ECK0906; JW0898; ycaH
Summary: Tetraacyldisaccharide 4'-kinase (LpxK) catalyzes the sixth step in lipid A biosynthesis. [More information is available at EcoCyc: EG11409].